Gut microbiota–host interplays in tryptophan and tyrosine metabolism, which affect mood and emotional states
Microbiota-Induced Epigenetic Alterations in Depressive Disorders Are Targets for Nutritional and Probiotic Therapies. Shabnam Nohesara, et al. Genes (Basel). 2023 Dec;14(12). PMC10742434, F1

Gut microbiota–host interplays in tryptophan and tyrosine metabolism, which affect mood and emotional states. Based on the monoamine hypothesis of depression, disruptions in brain serotonin, dopamine, or norepinephrine pathways may induce depression. The serotonin signaling pathway starts from the raphe nucleus and spreads to the entire brain, positively influencing the nucleus accumbence responsible for reward and pleasure. The enzymes TPH1 and TPH2 are involved in serotonin synthesis, and TH is involved in dopamine synthesis. Serotonin and dopamine can further proceed to produce melatonin and noradrenaline, respectively. In brain tissue, these neurotransmitters interact with glutamate (excitatory) and GABA (inhibitory) neurotransmitters, which are also implicated in the pathogenesis of depression. The gut microbiota and its metabolites play a key role in providing substrates and influencing enzymes involved in dopamine and serotonin synthesis, consequently affecting noradrenaline (particularly in locus coeruleus, LC) and melatonin (in the pineal gland) production. Melatonin regulates circadian rhythms, which are often disrupted in depression. Additionally, gut microbiota and its metabolites, especially butyrate, help mitigate blood and brain inflammation and influence the activity of the vagus nerve, which directly communicates with the brain in the medulla oblongata. The red T-shape marks indicate inhibition

Possible Homo sapiens genes, matched automatically to the figure's text: TH, DBH, ASMT
